Syt2 (MGI:MGI:99666)
Organism: Mus musculus
Type: Gene Ontology causal activity model

Annotated activities:
- Syt2 has calcium ion binding [PMID 15350218]
- Syt2 has calcium-dependent phospholipid binding [PMID 15350218]
- Syt2 has protein binding; input Wnk1 [PMID 15350218]
Other statements:
- Syt2 (located in axon) [PMID 23172916]
- Syt2 (located in plasma membrane) [PMID 15350218]